Reaction: 1,4-alpha-D-glucan [side 1] = 1,4-alpha-D-glucan [side 2]
Mass and charge balanced. Transport between compartments.
Compounds:
- 1,4-alpha-D-glucan (MNXM733515; biggM:14glucan), C36H62O31, charge 0, SMILES OCC1OC(OC2C(CO)OC(OC3C(CO)OC(OC4C(CO)OC(OC5C(CO)OC(OC6C(CO)OC(O)C(O)C6O)C(O)C5O)C(O)C4O)C(O)C3O)C(O)C2O)C(O)C(O)C1O

The same reaction in each source database:
- BiGG: 1,4-alpha-D-glucan [periplasm] = 1,4-alpha-D-glucan [extracellular]
- BiGG: 1,4-alpha-D-glucan [model boundary] = 1,4-alpha-D-glucan [extracellular]
- BiGG: 1,4-alpha-D-glucan [model boundary] = 1,4-alpha-D-glucan [cytosol]

Names: 1,4-alpha-D-glucan transport via diffusion (extracellular to periplasm) irreversible; 1,4-alpha-D-glucan exchange; Modeling: sink reaction (14glucan c); oligosaccharide 4-alpha-D-glucosyltransferase
EC numbers: 2.4.1.161 (oligosaccharide 4-alpha-D-glucosyltransferase)
Source identifiers: BiGG 14GLUCANtexi, BiGG EX_14glucan_e, BiGG SK_14glucan_c
MetaNetX MNXR94694
